MNXR180762: digalactosyl-diacylglycerol galactohydrolase (18:2(9Z,12Z)/16:3(7Z,10Z,13Z))

Reaction: D-galactose + Monogalactosyldiacylglycerol (1-(9Z,12Z)-octadecadienoyl,2-(7Z,10Z,13Z)-hexadecatrienoyl, 18:2(9Z,12Z)/16:3(7Z,10Z,13Z)) = Digalactosyldiacylglycerol (1-(9Z,12Z)-octadecadienoyl,2-(7Z,10Z,13Z)-hexadecatrienoyl, 18:2(9Z,12Z)/16:3(7Z,10Z,13Z)) + H2O
Not balanced or not checked.
Compounds:
- D-galactose (MNXM1108176; chebi:4139), C6H12O6, charge 0, SMILES OC[C@H]1OC(O)[C@H](O)[C@@H](O)[C@H]1O
- Monogalactosyldiacylglycerol (1-(9Z,12Z)-octadecadienoyl,2-(7Z,10Z,13Z)-hexadecatrienoyl, 18:2(9Z,12Z)/16:3(7Z,10Z,13Z)) (MNXM146175; biggM:mgdg1829Z12Z1637Z10Z13Z)
- Digalactosyldiacylglycerol (1-(9Z,12Z)-octadecadienoyl,2-(7Z,10Z,13Z)-hexadecatrienoyl, 18:2(9Z,12Z)/16:3(7Z,10Z,13Z)) (MNXM146275; biggM:dgdg1829Z12Z1637Z10Z13Z)
- H2O (WATER; mnx:WATER), H2O, charge 0, SMILES [H]O[H]

The same reaction in each source database:
- ModelSEED rxn34908 (digalactosyl-diacylglycerol galactohydrolase (18:2(9Z,12Z)/16:3(7Z,10Z,13Z)); R_DGDGGH1829Z12Z1637Z10Z13Z): H2O + Digalactosyldiacylglycerol (1-(9Z,12Z)-octadecadienoyl,2-(7Z,10Z,13Z)-hexadecatrienoyl, 18:2(9Z,12Z)/16:3(7Z,10Z,13Z)) = Galactose + Monogalactosyldiacylglycerol (1-(9Z,12Z)-octadecadienoyl,2-(7Z,10Z,13Z)-hexadecatrienoyl, 18:2(9Z,12Z)/16:3(7Z,10Z,13Z))
